Srp54a (MGI:MGI:1346087)
GO-CAM causal activity model. Organism: Mus musculus.

Annotated activities:
- Srp54a has 7S RNA binding [sequence orthology: GO_REF:0000008]
- Srp54a acts causally upstream of or within SRP-dependent cotranslational protein targeting to membrane [sequence orthology: GO_REF:0000008]
- Srp54a has ribonucleoprotein complex binding [sequence orthology: GO_REF:0000008]
Other statements:
- Srp54a (located in cytoplasm) [sequence orthology: GO_REF:0000008]
- Srp54a (located in not nucleolus) [sequence orthology: GO_REF:0000008]